A KEGG ortholog group

Pathways
- cGMP-PKG signaling pathway (map04022)
- Vascular smooth muscle contraction (map04270)
- Insulin secretion (map04911)

Functional classification
- KEGG Orthology (KO) > Brite Hierarchies > Protein families: signaling and cellular processes > Ion channels
- Ion channels > Voltage-gated cation channels > Potassium channel, calcium- and sodium-activated (KCa/KNa)

Name of this ortholog: potassium large conductance calcium-activated channel subfamily M beta member 3
KEGG ortholog K04939
Symbol: KCNMB3

Genes in model organisms
- Homo sapiens (human): KCNMB3
- Mus musculus (house mouse): Kcnmb3
- Rattus norvegicus (rat): Kcnmb3
- Danio rerio (zebrafish): kcnmb3

Cross-references
- GO: 0015269
- TC: 8.A.14.1.4

References
- Xia XM et al. Rectification and rapid activation at low Ca2+ of Ca2+-activated, voltage-dependent BK currents: consequences of rapid inactivation by a novel beta subunit. J Neurosci 20:4890-903 (2000) doi:10.1523/JNEUROSCI.20-13-04890.2000
